EC 3.1.30.2: Serratia marcescens nuclease (BRENDA) (part 1 of 3)
Reaction: endonucleolytic cleavage to 5'-phosphomononucleotide and 5'-phosphooligonucleotide end-products
Class: Hydrolases > Acting on ester bonds > Endoribonucleases that are active with either ribo- or deoxyribonucleic acids and produce 5'-phosphomonoesters
Synonyms: More, CAD, mung bean nuclease, endonuclease (Serratia marcescens), barley nuclease, plant nuclease I, EC 3.1.4.9, nucleate endonuclease, nuclease, nucleate endo-, endonuclease, nucA, BMN, Sma nuc, Sm2, Sma, plant type I nuclease, nuclease A, Serratia marcescens endonuclease, SMnase, NUC49, rNUC49, DNA fragmentation factor, DFF, caspase-activated DNase, DFF40/CAD endonuclease, Serratia marcescens nuclease, Kamchatka crab duplex-specific nuclease, Par_DSN, NucANLS, plant S1-like nuclease, nuclease I, S1-like nuclease, BFN1, ENDO1, endonuclease 1, ENDO2, endonuclease 2, ENDO5, endonuclease 5, ENDO4, endonuclease 4, Sma nuc endonuclease

Protein:
- Azotobacter agilis, Zea mays, Nicotiana tabacum, Petunia x hybrida, Serratia marcescens, Lentinula edodes, Homo sapiens, Podospora anserina, Mycolicibacterium smegmatis, Vigna radiata [Stevens 1960b, Sawicka 1987, Oleson 1974, Grafi 1991, Franke 1998, Shlyapnikov 2000, Friedhoff 1994, Kobayashi 1995, Lunin 1999, Filimonova 2003, Koziolkiewicz 2001, Shlyapnikov 2002, Chen 2006, Hanus 2008, Laquel-Robert 2007, Mandal 2006, Li 2009, Filimonova 2014, Yu 2014]
- 2 isoforms; Serratia marcescens [Varlamov 1986, Bannikova 1991]
- 2 isoforms; 3 forms Sm1, Sm2 and Sm3; Serratia marcescens [Pedersen 1993]
- 8x = Elytrigia turcica; Thinopyrum elongatum [Yupsanis 2004]
- L. esculentum x L. peruvianum line 831; Solanum lycopersicum [Grafi 1991]
- Sm1 and Sm2; 2 isoforms; Serratia marcescens [Filimonova 1994]
- barley; Hordeum vulgare [Brown 1987, Pietrzak 1980, Sasakuma 1979, Marchetti 2001]
- expression of the enzyme is not under catabolite or substrate regulation. A transcriptional regulator nucC positively regulates the transcription of nucA. Serratia marcescens homologue of the Escherichia coli DinI SOS regulator inhibits the expression of the enzyme; Serratia marcescens [Berkmen 2002]
- i.e. Phaseolus radiatus; Vigna radiata [Pires de Castro 2004]
- similar enzyme; Azotobacter agilis [Stevens 1960a]
- tea, 2 forms: A, B; Camellia sinensis [Imagawa 1982]
- var. xanthi; Nicotiana tabacum [Grafi 1991]
- wheat; Triticum monococcum [Grafi 1991]
- ENDO4 (F4JJL0), ENDO5 (F4JJL3), ENDO2 (Q9C9G4), ENDO1 (Q9SXA6) (ENDO4 (F4JJL0): gene ENDO4; ENDO5 (F4JJL3): gene ENDO5; ENDO2 (Q9C9G4): cf. EC 3.1.30.1; gene ENDO2; ENDO1 (Q9SXA6): cf. EC 3.1.30.1; gene ENDO1); Arabidopsis thaliana [Lesniewicz 2013]
- NUC1 (Q8I9M9); Paralithodes camtschaticus [Anisimova 2008]
- nucA (P13717); Serratia marcescens [Chen 2009, Caballero 2009, Vafina 2016, Romanova 2017, Vafina 2018, Khamidullina 2018]
- nucA (P13717) (isoform Sm2 of Sma nuc endonuclease); Serratia marcescens [Romanova 2012]

Reaction and mechanism:
- endonucleolytic cleavage to 5'-phosphomononucleotide and 5'-phosphooligonucleotide end-products (DNA cleavage stereochemistry and mechanism involving interaction of DNA with three zinc ions, the enzyme contains a cocatalytic zinc site); Vigna radiata [Pires de Castro 2004]
- endonucleolytic cleavage to 5'-phosphomononucleotide and 5'-phosphooligonucleotide end-products (catalytic mechanism, enzyme monomer-DNA binding complex, hydration sites and influence of solvent on structure and reaction, active site structure); Serratia marcescens [Chen 2006]
- endonucleolytic cleavage to 5'-phosphomononucleotide and 5'-phosphooligonucleotide end-products (general acid-base catalysis. The enzyme cleaves 3'- and 5'-phosphodiester bonds to form 5'-phosphorylated oligonucleotides. The hydrolysis of the phosphodiester bonds proceeds as a result of the nucleophilic displacement at the phosphorus atom. The enzyme active site is formed at least by 8 amino acid residues, Arg57, Asp86, His89, Gln114, Asn119 and Glu127. Arg57, Asp86, His89 and Glu127 are important for the catalytic activity of the enzyme. His89 is a potential candidate for the function of a general base catalyst that accepts a proton from a solvent H2O molecule, which is the attacking nucleophile. The reaction is accompanied by the inversion of configuration at the phosphorus atom and proceeds in accordance with an in-line mechanism); Serratia marcescens [Shlyapnikov 2002]
- endonucleolytic cleavage to 5'-phosphomononucleotide and 5'-phosphooligonucleotide end-products (mechanism); Serratia marcescens [Shlyapnikov 2000]
- endonucleolytic cleavage to 5'-phosphomononucleotide and 5'-phosphooligonucleotide end-products (one-step in line mechanism of enzymatic hydrolysis. The enzyme hydrolyzes internucleotide phosphothioate linkages of Rp configuration with inversion of configuration at the P-atom. The enzyme is stereoselective towards internucleotide phosphothioate linkages of Rp configuration. The involvement of a non-bridging oxygen in contact with a magnesium ion is a critical discriminatory factor for selectivity towards phosphothioate analogues); Serratia marcescens [Koziolkiewicz 2001]

Natural substrates and products:
- isozyme ENDO2 digests ssDNA over dsDNA, it achieves strong DNase activity under two completely different conditions, but it exerts its nuclease activity towards dsDNA only in acidic buffer as a Ca2+/Zn2+-dependent enzyme; Arabidopsis thaliana [Lesniewicz 2013]
- isozyme ENDO4 shows quite strong DNase activity, but relatively weak RNase activity; Arabidopsis thaliana [Lesniewicz 2013]
- mung bean nuclease is an endonuclease specific to single-stranded DNA or RNA; Vigna radiata [Yu 2014]
- no activity by isozyme ENDO5 on ssDNA or dsDNA; Arabidopsis thaliana [Lesniewicz 2013]
- recombinant protein is active on plasmid DNA, circular recessed and flap M13 substrate with short protruding single strand; Podospora anserina [Laquel-Robert 2007]
- single-stranded DNA, single-stranded RNA, double-stranded RNA nor RNA-DNA heteroduplexes are not substrates for the enzyme; Homo sapiens [Hanus 2008]
- substrate specificity in descending order is ssDNA, dsDNA, RNA; Thinopyrum elongatum [Yupsanis 2004]
- the enzyme potently degrades both DNA and RNA and is a nuclease with broad specificity, but it shows some sensitivity to the secondary structure of the substrate; Serratia marcescens [Filimonova 2014]
- the isozyme ENDO1 is defined as bifunctional enzymes due to its ability to digest both DNA and RNA substrates, showing a quite strong DNase activity and weak RNase activity, it digests ssDNA over dsDNA; Arabidopsis thaliana [Lesniewicz 2013]
- DNA + H2O -> ?; Serratia marcescens [Li 2009]
- DNA + H2O -> ? (dsDNA to ssDNA preference ratio for Par_DSN-t4 is equal to 10, corresponding ratio for intact Par_DSN is equal to 1000); Paralithodes camtschaticus [Anisimova 2008]
- DNA + H2O -> ? (protein and DNA are held together by a mix of salt-bridges, water-mediated and direct hydrogen bond interactions between the protein and DNA backbone, almost no DNA bases are directly involved in the contacts); Serratia marcescens [Chen 2009]
- dsDNA + H2O -> ?; Hordeum vulgare, Podospora anserina [Marchetti 2001, Laquel-Robert 2007]
- dsDNA + H2O -> ? (hydrolysis of nucleic acids); Thinopyrum elongatum [Yupsanis 2004]
- dsDNA + H2O -> ? (physiological function currently unknown; product: DNA fragments carrying phosphate groups at 5' ends and hydroxyl group at the 3' ends, random DNA cleavage with respect to all possible phosphodiester bonds); Mycolicibacterium smegmatis [Mandal 2006]
- dsDNA + H2O -> ? (primarily responsible for internucleosomal DNA cleavage during the terminal stages of apoptosis, preference for cleaving the internucleosomal linker regions in chromatin; product: fragments possessing ends with 5-phosphate and 3-hydroxyl groups, exclusively double strand breaks (primarily blunt ends)); Homo sapiens [Hanus 2008]
- dsDNA + H2O -> ? (product: DNA fragments carrying phosphate groups at 5' ends and hydroxyl group at the 3' ends); Mycolicibacterium smegmatis [Mandal 2006]
- flap DNA + H2O -> ?; Podospora anserina [Laquel-Robert 2007]
- RNA + H2O -> ? (hydrolysis of nucleic acids); Thinopyrum elongatum [Yupsanis 2004]
- ssDNA + H2O -> ?; Podospora anserina [Laquel-Robert 2007]
- ssDNA + H2O -> ? (hydrolysis of nucleic acids, preference for ssDNA); Thinopyrum elongatum [Yupsanis 2004]

Substrates and products:
- 3'-nucleotidase activity is greater for purine than for pyrimidine ribonucleotides; Hordeum vulgare [Brown 1987]
- enzyme also shows 3'-nucleotidase activity; Hordeum vulgare, Camellia sinensis [Brown 1987, Imagawa 1982]
- human DNA samples are used as substrates; Vigna radiata [Yu 2014]
- hydrolysis of shorter chains much slower than of longer chains; Azotobacter agilis [Stevens 1960a]
- inactive towards 3'-phosphoester linkage of nucleoside cyclic 2',3'- and 3',5'-monophosphates; Hordeum vulgare [Brown 1987]
- linear flap structures with tails of more than 20 nucleotides and shorter duplex regions are not hydrolyzed; Podospora anserina [Laquel-Robert 2007]
- little activity towards ribonucleoside 2'- and 5'-monophosphates and deoxyribonucleoside 3'- and 5'-monophosphates; Hordeum vulgare [Brown 1987]
- poly(dC)poly(dG) is not substrate for the enzyme; Hordeum vulgare [Marchetti 2001]
- substrate is highly polymerized herring testis DNA of the random nucleotide sequence. Hydrolysis of the B-form and hybrid B-Z form DNA by the enzyme. The hybrid B-Z form is formed upon addition of MgSO4 and Co(NH3)6Cl3; Serratia marcescens [Filimonova 2014]
- substrate specificity, no activity with dinucleoside monophosphates, overview; Thinopyrum elongatum [Yupsanis 2004]
- the subunits of the dimer function independently as monomers, molecular dynamic simulations involving Mg2+, modelling of complex building with DNA; Serratia marcescens [Chen 2006]
- 3'-nucleotides + H2O -> ? (e.g. 3'-AMP); Camellia sinensis, Hordeum vulgare, Nicotiana tabacum, Lentinula edodes [Imagawa 1982, Sasakuma 1979, Oleson 1974, Kobayashi 1995]
- 5'-CCTGGCAGTT + H2O -> ? (synthetic labeled deoxydecanucleotide, cleavage of 5'-Ap*G bond and with lower activity of Gp*T, Cp*A, and Gp*G bonds); Thinopyrum elongatum [Yupsanis 2004]
- B-form DNA + H2O -> ? (B form of herring testis DNA); Serratia marcescens [Filimonova 2014]
- B-Z-hybrid form DNA + H2O -> ? (hybrid B-Z form of herring testis DNA); Serratia marcescens [Filimonova 2014]
- DNA + H2O -> 5'-phosphonucleotides + 5'-phosphomononucleotides; Hordeum vulgare, Azotobacter agilis, Serratia marcescens [Brown 1987, Stevens 1960a, Stevens 1960b, Varlamov 1986, Franke 1998, Shlyapnikov 2000, Friedhoff 1994, Bannikova 1991]
- DNA + H2O -> 5'-phosphonucleotides + 5'-phosphomononucleotides (DNA is slightly preferred as a substrate than RNA); Serratia marcescens [Filimonova 1994]
- DNA + H2O -> 5'-phosphonucleotides + 5'-phosphomononucleotides (cleaves supercoiled DNA only at specific sites); Nicotiana tabacum, Solanum lycopersicum, Petunia x hybrida, Triticum monococcum [Grafi 1991]
- DNA + H2O -> 5'-phosphonucleotides + 5'-phosphomononucleotides (heat denatured); Camellia sinensis, Lentinula edodes [Imagawa 1982, Kobayashi 1995]
- DNA + H2O -> 5'-phosphonucleotides + 5'-phosphomononucleotides (hydrolysis rate about 3 times more slowly than compared to RNA); Hordeum vulgare [Pietrzak 1980]
- DNA + H2O -> 5'-phosphonucleotides + 5'-phosphomononucleotides (native double-stranded); Camellia sinensis, Zea mays, Nicotiana tabacum [Imagawa 1982, Sawicka 1987, Oleson 1974]
- DNA + H2O -> 5'-phosphonucleotides + 5'-phosphomononucleotides (partially degraded DNA); Hordeum vulgare [Sasakuma 1979]
- DNA + H2O -> 5'-phosphonucleotides + 5'-phosphomononucleotides (single-stranded DNA); Hordeum vulgare, Zea mays, Nicotiana tabacum [Sasakuma 1979, Sawicka 1987, Oleson 1974]
- DNA + H2O -> ? (Serratia marcescens nuclease is highly effective on sputum); Serratia marcescens [Vafina 2018]
- DNA + H2O -> ? (in absence of Mg2+ the enzyme shows a preference for DNA as compared to RNA); Serratia marcescens [Romanova 2017]
- DNA + H2O -> ? (tritium labeled DNA from Escherichia coli, fragmented by limited sonication; product: random DNA cleavage with respect to all possible phosphodiester bonds); Mycolicibacterium smegmatis [Mandal 2006]
- ds-oligoDNA + H2O -> ?; Vigna radiata [Pires de Castro 2004]
- dsDNA + H2O -> ?; Serratia marcescens [Shlyapnikov 2002]
- dsRNA + H2O -> ?; Serratia marcescens [Shlyapnikov 2002]
- highly polymerized DNA + H2O -> ?; Serratia marcescens [Filimonova 2003]
- lambda DNA + H2O -> ? (product: size of linear DNA fragments decreases with prolonged incubation time); Mycolicibacterium smegmatis [Mandal 2006]
- lambda phage DNA + H2O -> ?; Vigna radiata [Pires de Castro 2004]
- M13 flap DNA + H2O -> ? (product: small fragment of 5-10 nucleotides); Podospora anserina [Laquel-Robert 2007]
- M13 mp19 (+) DNA + H2O -> ? (product: small fragment of 5-8 nucleotides); Podospora anserina [Laquel-Robert 2007]
- poly(A) + H2O -> ? (more rapidly degraded than native DNA); Hordeum vulgare [Marchetti 2001]
- poly(C) + H2O -> ? (more rapidly degraded than native DNA); Hordeum vulgare [Marchetti 2001]
- poly(dA) + H2O -> ? (more rapidly degraded than native DNA); Hordeum vulgare [Marchetti 2001]
- poly(dA)poly(dT) + H2O -> ? (more rapidly degraded than native DNA); Hordeum vulgare [Marchetti 2001]
- poly(dC) + H2O -> ?; Hordeum vulgare [Marchetti 2001]
- poly(dT) + H2O -> ?; Hordeum vulgare [Marchetti 2001]
- poly(G) + H2O -> ?; Hordeum vulgare [Marchetti 2001]
- poly(I) + H2O -> ?; Hordeum vulgare [Marchetti 2001]
- poly(I) + H2O -> ? (synthetic homopolyribonucleotide); Thinopyrum elongatum [Yupsanis 2004]
- polyA + H2O -> ? (synthetic homopolyribonucleotide); Thinopyrum elongatum [Yupsanis 2004]
- polyC + H2O -> ? (synthetic homopolyribonucleotide); Thinopyrum elongatum [Yupsanis 2004]
- polyG + H2O -> ? (synthetic homopolyribonucleotide); Thinopyrum elongatum [Yupsanis 2004]
- polyU + H2O -> ? (synthetic homopolyribonucleotide); Thinopyrum elongatum [Yupsanis 2004]
- pUC18 DNA + H2O -> ? (covalently closed circular plasmid DNA; product: substrate converted into relaxed circular form and than to the linear form); Mycolicibacterium smegmatis [Mandal 2006]
- pUC19 DNA + H2O -> ? (relaxation of the supercoiled DNA and cutting of the open circular DNA to a linear form); Podospora anserina [Laquel-Robert 2007]
- RNA + H2O -> 5'-phosphooligonucleotides + 5'-phosphomononucleotides; Nicotiana tabacum, Solanum lycopersicum, Petunia x hybrida, Triticum monococcum, Serratia marcescens, Lentinula edodes [Grafi 1991, Franke 1998, Kobayashi 1995, Filimonova 1994]
- RNA + H2O -> 5'-phosphooligonucleotides + 5'-phosphomononucleotides (e.g.: polyadenylic acid); Azotobacter agilis, Zea mays [Stevens 1960a, Sawicka 1987]
- RNA + H2O -> 5'-phosphooligonucleotides + 5'-phosphomononucleotides (highest activity against poly(U)); Zea mays [Sawicka 1987]
- RNA + H2O -> 5'-phosphooligonucleotides + 5'-phosphomononucleotides (not polyguanylic acid); Azotobacter agilis [Stevens 1960a]
- RNA + H2O -> 5'-phosphooligonucleotides + 5'-phosphomononucleotides (poly(dC)); Zea mays [Sawicka 1987]
- RNA + H2O -> 5'-phosphooligonucleotides + 5'-phosphomononucleotides (polycytidylic acid); Azotobacter agilis, Zea mays [Stevens 1960a, Sawicka 1987]
- RNA + H2O -> 5'-phosphooligonucleotides + 5'-phosphomononucleotides (polyguanylic acid); Hordeum vulgare [Pietrzak 1980]
- RNA + H2O -> 5'-phosphooligonucleotides + 5'-phosphomononucleotides (polyuridylic acid); Azotobacter agilis, Zea mays [Stevens 1960a, Sawicka 1987]
- RNA + H2O -> 5'-phosphooligonucleotides + 5'-phosphomononucleotides (rRNA); Zea mays, Nicotiana tabacum [Sawicka 1987, Oleson 1974]
- RNA + H2O -> 5'-phosphooligonucleotides + 5'-phosphomononucleotides (tRNA); Zea mays [Sawicka 1987]
- RNA + H2O -> ?; Hordeum vulgare [Marchetti 2001]
- RNA + H2O -> ? (in absence of Mg2+ the enzyme shows a preference for DNA as compared to RNA); Serratia marcescens [Romanova 2017]
- ss-oligoDNA + H2O -> ?; Vigna radiata [Pires de Castro 2004]
- ssDNA + H2O -> ? (more rapidly degraded than native DNA); Hordeum vulgare [Marchetti 2001]
- ssDNA + H2O -> ? (product: small fragment of 8-20 nucleotides); Podospora anserina [Laquel-Robert 2007]
- supercoiled plasmid DNA + H2O -> ?; Thinopyrum elongatum [Yupsanis 2004]

Metals and ions:
- although ENDO1 nuclease digests ssDNA in the presence of both Ca2+ and Mn2+ ions, its ability to digest dsDNA can be stimulated only by Mn2+ ions. The enzyme activity is not affected by Mg2+ or Fe2+; Arabidopsis thaliana [Lesniewicz 2013]
- metal ion effect is dependent on pH. The enzyme activity is not affected by Mg2+ or Fe2+; Arabidopsis thaliana [Lesniewicz 2013]
- no effect by Mg2+; Thinopyrum elongatum [Yupsanis 2004]
- no reactivation after EDTA treatment by Cd2+, Cu2+; Hordeum vulgare [Brown 1987]
- no requirement for added divalent cation; Nicotiana tabacum [Oleson 1974]
- the enzyme activity is not affected by Mg2+ or Fe2+; Arabidopsis thaliana [Lesniewicz 2013]
- [Co(NH3)6]3+ (binding to the DNA substrate induces changes in the secondary structure of the enzyme, followed by a decrease of the enzyme activity); Serratia marcescens [Filimonova 2003]
- Ca2+ (activates at pH 8.0); Arabidopsis thaliana [Lesniewicz 2013]
- Ca2+ (activates at pH 8.0, preferred divalent cation); Arabidopsis thaliana [Lesniewicz 2013]
- Ca2+ (in the presence of Mg2+ the DNase activity of Serratia marcescens nuclease is higher than in the presence of Ca2+); Serratia marcescens [Vafina 2018]
- Mg2+; Serratia marcescens, Hordeum vulgare [Filimonova 2003, Marchetti 2001, Chen 2009]
- Mg2+ (activates); Serratia marcescens [Filimonova 1994]
- Mg2+ (coordinates 5 water molecules that participate in the enzyme-controlled reaction); Serratia marcescens [Shlyapnikov 2002]
- Mg2+ (in the presence of 0.58 mM Mg2+, the digestive activity of the enzyme is approximately fourfold increased as compared with the activity in the absence of Mg2+ taken as 100%. Further fivefold increase in Mg2+ concentration causes near 1.5fold enhancement in the enzyme activity. Subsequent two- and fourfold increases in Mg2+ concentration have only a minor impact on the enzyme activity within the experimental error range. 6.0-11.6 mM of Mg2+ corresponding to 20-40 Mg2+ per 1 phosphate in RNA is optimal for the hydrolysis of RNA. Optimal Mg2+ amount is linked with the changing secondary structure of RNA substrates within A-helix. Addition of Mg2+ affects both the rates of products dissociations from the enzyme-substrate complexes and the enzyme associations with the substrates, that is supported by strong increase in the Kcat values and change in the Km values); Serratia marcescens [Romanova 2017]
- Mg2+ (in the presence of Mg2+ the DNase activity of Serratia marcescens nuclease is higher than in the presence of Ca2+); Serratia marcescens [Vafina 2018]
- Mg2+ (molecular dynamic simulations, interaction with enzyme monomer-DNA complex via 6 ligands, which are changing during the reaction simulation, e.g. Asn119 loses its coordination while Glu127 becomes a ligand, overview); Serratia marcescens [Chen 2006]
- Mg2+ (no reactivation after EDTA treatment); Hordeum vulgare [Brown 1987]
- Mg2+ (optimum activity in the presence of 2.5 mM); Mycolicibacterium smegmatis [Mandal 2006]
- Mg2+ (optimum concentration 10 mM, inhibitory at higher concentrations); Podospora anserina [Laquel-Robert 2007]
- Mg2+ (required); Serratia marcescens [Romanova 2012]
- Mg2+ increases hydrolysis rate of EDTA-dialyzed RNA, no effect on hydrolysis of undialyzed RNA, inhibition at high concentrations; Azotobacter agilis [Stevens 1960b]
- Mn2+ (activates); Arabidopsis thaliana [Lesniewicz 2013]
- Mn2+ (activates, highly activating divalent cation); Arabidopsis thaliana [Lesniewicz 2013]
- Mn2+ (can replace Mg2+, more effective than Mg2+); Mycolicibacterium smegmatis [Mandal 2006]
- NaCl (the enzyme is capable to hydrolyze DNA in the presence of 0.9% NaCl containing 0.002 M calcium cations); Serratia marcescens [Vafina 2018]
- Zn2+ (dependent on); Arabidopsis thaliana [Lesniewicz 2013]
- Zn2+ (dependent on, Zn2+-dependent activity of the enzyme can be strongly enhanced by the Ca2+); Arabidopsis thaliana [Lesniewicz 2013]
- Zn2+ (inhibition); Camellia sinensis, Hordeum vulgare [Imagawa 1982, Pietrzak 1980]
- Zn2+ (reactivates after EDTA treatment); Hordeum vulgare, Lentinula edodes [Brown 1987, Kobayashi 1995]
- Zn2+ (stimulates); Thinopyrum elongatum [Yupsanis 2004]
- Zn2+ (the enzyme is a zinc metalloprotein, three zinc ions interact with the DNA substrate and have different roles in catalysis, e.g. stabilization of the transition state and as reaction nucleophile, binding structures and kinetics, overview); Vigna radiata [Pires de Castro 2004]

Activators (+):
- weak stimulation by addition of recombinant human PCNA; Podospora anserina [Laquel-Robert 2007]
- caspase-3 (cleavage activates inactive enzyme); Homo sapiens [Hanus 2008]
- Urea 2 M, stimulation; Azotobacter agilis [Stevens 1960b]

Inhibitors (-):
- DNA transition from the right handed B-form to the hybrid B-Z-form causes a decrease in Vmax, Km and Kcat of DNA cleavage with the nuclease; Serratia marcescens [Filimonova 2014]
- no inhibition by NEM and iodoacetic acid; Thinopyrum elongatum [Yupsanis 2004]
- no inhibition by Na+; Mycolicibacterium smegmatis [Mandal 2006]
- secondary interaction in long RNA chains inhibit the enzyme; Azotobacter agilis [Stevens 1960a]
- 2'-P-ADP-ribose; Hordeum vulgare [Sasakuma 1979]
- adenine nucleotides; Hordeum vulgare [Sasakuma 1979]
- AMP; Serratia marcescens [Filimonova 1994]
- AMP (competitive inhibitor of partial type, AMP forming a complex with Sma nuc does not completely prevent the RNA binding and reduces the enzyme affinity to RNA substrate in competition with RNA for the binding site); Serratia marcescens [Romanova 2012]
- ATP; Serratia marcescens [Filimonova 1994]
- Ca2+ (50% inhibition); Thinopyrum elongatum [Yupsanis 2004]
- Ca2+ (weak inhibition at 10 mM, 50% inhibition at 50 mM); Podospora anserina [Laquel-Robert 2007]
- CMP (uncompetitive inhibitor); Serratia marcescens [Romanova 2012]
- Co2+; Camellia sinensis [Imagawa 1982]
- Co2+ (slight); Hordeum vulgare [Pietrzak 1980]
- Cu2+; Camellia sinensis, Hordeum vulgare, Lentinula edodes [Imagawa 1982, Pietrzak 1980, Kobayashi 1995]
- Cu2+ (slight inhibition); Thinopyrum elongatum [Yupsanis 2004]
- dAMP (competitive inhibitor of partial type, dAMP forming a complex with Sma nuc does not completely prevent the RNA binding and reduces the enzyme affinity to RNA substrate in competition with RNA for the binding site); Serratia marcescens [Romanova 2012]
- dithiothreitol; Hordeum vulgare [Brown 1987]
- DNA (inhibits activity against RNA); Hordeum vulgare [Pietrzak 1980]
- DNA (substrate inhibition above 100 ยตg/ml); Serratia marcescens [Filimonova 1994]
- Double-stranded RNA; Homo sapiens [Hanus 2008]
- DTT (slight inhibition); Thinopyrum elongatum [Yupsanis 2004]
- EDTA; Hordeum vulgare, Camellia sinensis, Nicotiana tabacum, Petunia x hybrida, Solanum lycopersicum, Triticum monococcum, Lentinula edodes [Brown 1987, Imagawa 1982, Oleson 1974, Grafi 1991, Kobayashi 1995]
- EDTA (90% inhibition at 2.5 mM, inhibition fully reversible by addition of Mg2+); Mycolicibacterium smegmatis [Mandal 2006]
- EDTA (inactive in the presence of EDTA); Podospora anserina [Laquel-Robert 2007]
- Fe2+ (slight); Hordeum vulgare [Pietrzak 1980]
- Fe3+; Camellia sinensis [Imagawa 1982]
- GMP (uncompetitive inhibitor); Serratia marcescens [Romanova 2012]
- Hg2+; Hordeum vulgare, Lentinula edodes [Pietrzak 1980, Kobayashi 1995]
- K+; Mycolicibacterium smegmatis [Mandal 2006]
- KCl (weak inhibition up to 200 mM); Podospora anserina [Laquel-Robert 2007]
- Mg2+; Camellia sinensis [Imagawa 1982]
- Mg2+ (binding of Co(NH3)6 3+ to highly polymerized DNA caused correspondingly about 7fold decrease in Km and more than 600fold decrease in Kcat compared with that of Mg-DNA complex of B-form; binding of Mg2+ to highly polymerized DNA causes correspondingly about 80fold decrease in Km and more than 1600fold decrease in Kcat compared with that of Mg-DNA complex of B-form); Serratia marcescens [Filimonova 2014]
- Mg2+ increases hydrolysis rate of EDTA-dialyzed RNA, no effect on hydrolysis of undialyzed RNA, inhibition at high concentrations; Azotobacter agilis [Stevens 1960b]
- Mn2+ (inhibits hydrolysis of RNA, denatured DNA and 3'-AMP, not: native DNA); Camellia sinensis [Imagawa 1982]
- Mn2+ (slight); Hordeum vulgare [Pietrzak 1980]
- Mn2+ (slight inhibition); Thinopyrum elongatum [Yupsanis 2004]
- NaCl (10fold inhibition at 25 mM); Podospora anserina [Laquel-Robert 2007]
- NaCl (slight inhibition); Thinopyrum elongatum [Yupsanis 2004]
- NADP+; Hordeum vulgare [Sasakuma 1979]
- Ni2+ (slight inhibition); Thinopyrum elongatum [Yupsanis 2004]
- p-chloromercuribenzoate; Camellia sinensis [Imagawa 1982]
- Polyethylene glycol (slows reaction); Nicotiana tabacum, Petunia x hybrida, Solanum lycopersicum, Triticum monococcum [Grafi 1991]
- putrescine; Thinopyrum elongatum [Yupsanis 2004]
- RNA (substrate inhibition above 120 ยตg/ml); Serratia marcescens [Filimonova 1994]
- RNA-DNA heteroduplexes; Homo sapiens [Hanus 2008]
- SDS; Hordeum vulgare [Brown 1987]
- single-stranded DNA; Homo sapiens [Hanus 2008]
- Single-stranded RNA; Homo sapiens [Hanus 2008]
- spermidine; Thinopyrum elongatum [Yupsanis 2004]
- spermine (70% inhibition at 0.1 mM); Thinopyrum elongatum [Yupsanis 2004]
- UMP (uncompetitive inhibitor); Serratia marcescens [Romanova 2012]
- Zn2+; Camellia sinensis [Imagawa 1982]
- Zn2+ (complete inhibition; complete inhibition); Arabidopsis thaliana [Lesniewicz 2013]
- Zn2+ (slight); Hordeum vulgare [Pietrzak 1980]

References:
[Brown 1987] Brown, P.H.; Ho, T.D. Biochemical properties and hormonal regulation of barley nuclease (1987), Eur. J. Biochem., 168, 357-364.
[Imagawa 1982] Imagawa, H.; Toryu, H.; Ozawa, T.; Takino, Y. Purification and characterization of nucleases from tea leaves (1982), Agric. Biol. Chem., 46, 1261-1269.
[Pietrzak 1980] Pietrzak, M.; Cudny, H.; Maluszynski, M. Purification and properties of two ribonucleases and a nuclease from barley seeds (1980), Biochim. Biophys. Acta, 614, 102-112.
[Stevens 1960a] Stevens, A.; Hilmoe, R.J. Studies on a nuclease from Azotobacter agilis. I. Isolation and mode of action (1960), J. Biol. Chem., 235, 3016-3022.
[Stevens 1960b] Stevens, A.; Hilmoe, R.J. Studies on a nuclease from Azotobacter agilis. II. Hydrolysis of ribonucleic and deoxyribonucleic acids (1960), J. Biol. Chem., 235, 3023-3027.
[Sasakuma 1979] Sasakuma, M.; Oleson, A. Partial purification and properties of nuclease I from barley malt (1979), Phytochemistry, 18, 1873-1874.
[Sawicka 1987] Sawicka, T. Membrane-bound nucleolytic activity of corn root cells (1987), Phytochemistry, 26, 59-63.
[Oleson 1974] Oleson, A.E.; Janski, A.M.; Clark, E.T. An extracellular nuclease from suspension cultures of tobacco (1974), Biochim. Biophys. Acta, 366, 89-100.
[Varlamov 1986] Varlamov, V.P.; Lopatin, S.A.; Bannikova, G.E.; Andrushina, I.A.; Rogozhin, S.V. Ligand-exchange chromatography of nucleases (1986), J. Chromatogr., 364, 215-223.
[Grafi 1991] Grafi, G.; Meller, E.; Sher, N.; Sela, I. Characterization of S1/mung-bean-type nuclease activity in plant cell suspensions (1991), Plant Sci., 74, 107-114.
[Franke 1998] Franke, I.; Meiss, G.; Blecher, D.; Gimadutdinow, O.; Urbanke, C.; Pingoud, A. Genetic engineering, production and characterization of monomeric variants of the dimeric Serratia marcescens endonuclease (1998), FEBS Lett., 425, 517-522.
[Shlyapnikov 2000] Shlyapnikov, S.V.; Lunin, V.V.; Perbandt, M.; Polyakov, K.M.; Lunin, V.Y.; Levdikov, V.M.; Betzel, C.; Mikhailov, A.M. Atomic structure of the Serratia marcescens endonuclease at 1.1 A resolution and the enzyme reaction mechanism (2000), Acta Crystallogr. Sect. D, 56, 567-572.
[Friedhoff 1994] Friedhoff, P.; Gimadutdinow, O.; Rueter, T.; Wende, W.; Urbanke, C.; Thole, H.; Pingoud, A. A procedure for renaturation and purification of the extracellular Serratia marcescens nuclease from genetically engineered Escherichia coli (1994), Protein Expr. Purif., 5, 37-43.
[Kobayashi 1995] Kobayashi, H.; Inokuchi, N.; Koyama, T.; Tomita, M.; Irie, M. Purification and characterization of the 2nd 5'-nucleotide-forming nuclease from Lentinus edodes (1995), Biosci. Biotechnol. Biochem., 59, 1169-1171.
[Bannikova 1991] Bannikova, G.E.; Blagova, E.V.; Dementiev, A.A.; Morgunova, E.Y.; Mikchailov, A.M.; Shlyapnikov, S.V.; Verlamov, V.P.; Vainstein, B.K. Two isoforms of Serratia marcescens nuclease. Crystallization and preliminary X-ray investigation of the enzyme (1991), Biochem. Int., 24, 813-822.
[Filimonova 1994] Filimonova, M.N.; Krause, K.L.; Benedik, M.J. Kinetic studies of the Serratia marcescens extracellular nuclease isoforms (1994), Biochem. Mol. Biol. Int., 33, 1229-1236.
[Pedersen 1993] Pedersen, J.; Filimonova, M.; Roepstorff, P.; Biedermann, K. Characterization of Serratia marcescens nuclease isoforms by plasma desorption mass spectrometry (1993), Biochim. Biophys. Acta, 1202, 13-21.
[Lunin 1999] Lunin, V.Y.; Blagova, E.V.; Levdikov, V.M.; Lunin, V.V.; Shlypnikov, S.V.; Perbandt, M.; Raishankar, K.S.; Betzel, H.; Mikhailov, A.M. Extracellular endonuclease of Serratia marcescens. 1. Three-dimensional structure of crystalline protein at 1.7 A resolution (1999), Mol. Biol., 33, 180-187.
[Filimonova 2003] Filimonova, M.; Gubskaya, V.; Nuretdinov, I.; Leshchinskaya, I. Action of hexaamminecobalt on the activity of Serratia marcescens nuclease (2003), BioMetals, 16, 447-453.
[Koziolkiewicz 2001] Koziolkiewicz, M.; Owczarek, A.; Domanski, K.; Nowak, M.; Guga, P.; Stec, W.J. Stereochemistry of cleavage of internucleotide bonds by Serratia marcescens endonuclease (2001), Bioorg. Med. Chem., 9, 2403-2409.
[Berkmen 2002] Berkmen, M.; Benedik, M.J. Multi-copy repression of Serratia marcescens nuclease expression by dinI (2002), Curr. Microbiol., 44, 44-48.
[Marchetti 2001] Marchetti, S.; Zaina, G.; Chiaba, C.; Pappalardo, C.; Pitotti, A. Isolation and characterization of an endonuclease synthesized by barley (Hordeum vulgare L.) uninucleate microspores (2001), Planta, 213, 199-206.
[Shlyapnikov 2002] Shlyapnikov, S.V.; Lunin, V.V.; Blagova, E.V.; Abaturov, L.V.; Perbandt, M.; Betzel, C.; Mikhailov, A.M. A comparative structure-function analysis and molecular mechanism of action of endonucleases from Serratia marcescens and Physarum polycephalum (2002), Russ. J. Bioorg. Chem., 28, 20-27.
[Pires de Castro 2004] Pires de Castro, C.S.; Rodrigues SouzaDe, J.; Bloch, C. Mechanism of DNA cleavage catalyzed by mung bean nuclease (2004), Inorg. Chim. Acta, 357, 2579-2592.
[Yupsanis 2004] Yupsanis, T.; Symeonidis, L.; Kalemi, T.; Moustaka, H.; Yupsani, A. Purification, properties and specificity of an endonuclease from Agropyron elongatum seedlings (2004), Plant Physiol. Biochem., 42, 795-802.
[Chen 2006] Chen, C.; Beck, B.W.; Krause, K.; Pettitt, B.M. Solvent participation in Serratia marcescens endonuclease complexes (2006), Proteins, 62, 982-995.
[Hanus 2008] Hanus, J.; Kalinowska-Herok, M.; Widlak, P. The major apoptotic endonuclease DFF40/CAD is a deoxyribose-specific and double-strand-specific enzyme (2008), Apoptosis, 13, 377-382.
[Laquel-Robert 2007] Laquel-Robert, P.; Sellem, C.H.; Sainsard-Chanet, A.; Castroviejo, M. Identification and biochemical analysis of a mitochondrial endonuclease of Podospora anserina related to curved-DNA binding proteins (2007), Biochim. Biophys. Acta, 1770, 527-542.
[Mandal 2006] Mandal, P.; Chakraborty, P.; Sau, S.; Mandal, N.C. Purification and characterization of a deoxyriboendonuclease from Mycobacterium smegmatis (2006), J. Biochem. Mol. Biol., 39, 140-144.
[Li 2009] Li, Q.; Wu, Y.J. A fluorescent, genetically engineered microorganism that degrades organophosphates and commits suicide when required (2009), Appl. Microbiol. Biotechnol., 82, 749-756.
[Anisimova 2008] Anisimova, V.E.; Shcheglov, A.S.; Bogdanova, E.A.; Rebrikov, D.V.; Nekrasov, A.N.; Barsova, E.V.; Shagin, D.A.; Lukyanov, S.A. Is crab duplex-specific nuclease a member of the Serratia family of non-specific nucleases? (2008), Gene, 418, 41-48.
[Chen 2009] Chen, C.; Krause, K.; Pettitt, B.M. Advantage of being a dimer for Serratia marcescens endonuclease (2009), J. Phys. Chem. B, 113, 511-521.
[Caballero 2009] Caballero, I.; Piedrahita, J.A. Evaluation of the Serratia marcescens nuclease (NucA) as a transgenic cell ablation system in porcine (2009), Anim. Biotechnol., 20, 177-185.
[Filimonova 2014] Filimonova, M.; Gubskaya, V.; Nuretdinov, I. Some features of hydrolysis of the hybrid B-Z-form dna by Serratia marcescens nuclease (2014), OnLine J. Biol. Sci., 14, 179-185.
[Lesniewicz 2013] Lesniewicz, K.; Karlowski, W.M.; Pienkowska, J.R.; Krzywkowski, P.; Poreba, E. The plant S1-like nuclease family has evolved a highly diverse range of catalytic capabilities (2013), Plant Cell Physiol., 54, 1064-1078.
[Yu 2014] Yu, Z.; Cao, K.; Tischler, T.; Stolle, C.A.; Santani, A.B. Mung bean nuclease treatment increases capture specificity of microdroplet-PCR based targeted DNA enrichment (2014), PLoS ONE, 9, e103491.
[Romanova 2012] Romanova, J.; Filimonova, M. The effects of addition of mononucleotides on Sma nuc endonuclease activity (2012), ScientificWorldJournal, 2012, 454176.
[Vafina 2016] Vafina, G.; Bulatov, E.; Zaynutdinova, E.; Filimonova, M. A one-step protocol for chromatographic purification of non-recombinant exogenous bacterial enzyme nuclease of Serratia marcescens (2016), BioNanoSci., 6, 335-337 .
[Romanova 2017] Romanova, J.; Gubskaya, V.; Nuretdinov, I.; Zainutdinova, E.; Filimonova, M. Analysis of the mechanism of Mg2+ action on the RNase activity of Serratia marcescens endonuclease (2017), BioNanoSci., 7, 276-283 .
[Vafina 2018] Vafina, G.; Zainutdinova, E.; Bulatov, E.; Filimonova, M.N. Endonuclease from Gram-negative bacteria Serratia marcescens is as effective as pulmozyme in the hydrolysis of DNA in sputum (2018), Front. Pharmacol., 9, 114 .
[Khamidullina 2018] Khamidullina, R.; Fazleeva, I.; Trushin, M.; Gimadutdinov, O. Reactivation of Serratia marcescens mutant endonuclease by hydroxilamine (2018), J. Pharm. Sci. Res., 10, 2341-2345 .